AtaPT, Aromatic prenyltransferase (MITE MITE0000396; uniprot A0A1B0UHJ4, genpept AMB20850.1)

Fungal aromatic prenyltransferase from Aspergillus terreus active on phloroglucinol substrates

Reaction 1: prenylation. C-prenylation of acylphloroglucinols
  CC(C)C(=O)c1c(O)cc(O)cc1O => CC(C)=CCc1c(O)cc(O)c(C(=O)C(C)C)c1O [intermediate]
  CC(C)CC(=O)c1c(O)cc(O)cc1O => CC(C)=CCc1c(O)cc(O)c(C(=O)CC(C)C)c1O [intermediate]
  O=C(c1ccccc1)c1c(O)cc(O)cc1O => CC(C)=CCc1c(O)cc(O)c(C(=O)c2ccccc2)c1O [intermediate]
  reaction SMARTS: [#6:1]1:[#6:10](-[#8:11]):[#6:7](-[#6:8](-[#6:12])=[#8:9]):[#6:5](-[#8:6]):[#6:4]:[#6:2]:1-[#8:3]>>[#6:4]1(:[#6:5](-[#8:6]):[#6:7](-[#6:8](-[#6:12])=[#8:9]):[#6:10](-[#8:11]):[#6:1]:[#6:2]:1-[#8:3])-[#6:4]-[#6:5]=[#6:7](-[#6:10])-[#6:8]
  evidence: In vitro assay; doi:10.1021/acs.orglett.6b03594
Reaction 2: prenylation. O-prenylation of acylphloroglucinols
  CC(C)C(=O)c1c(O)cc(O)cc1O => CC(C)=CCOc1cc(O)c(C(=O)C(C)C)c(O)c1 [intermediate]
  CC(C)CC(=O)c1c(O)cc(O)cc1O => CC(C)=CCOc1cc(O)c(C(=O)CC(C)C)c(O)c1 [intermediate]
  reaction SMARTS: [#6:1]1:[#6:11](-[#8:12]):[#6:7](-[#6:8](-[#6:10])=[#8:9]):[#6:5](-[#8:6]):[#6:4]:[#6:2]:1-[#8:3]>>[#6:4]1:[#6:5](-[#8:6]):[#6:7](-[#6:8](-[#6:10])=[#8:9]):[#6:11](-[#8:12]):[#6:1]:[#6:2]:1-[#8:3]-[#6:4]-[#6:5]=[#6:7](-[#6:11])-[#6:8]
  evidence: In vitro assay; doi:10.1021/acs.orglett.6b03594
Reaction 3: prenylation. gem-diprenylation of acylphloroglucinols
  CC(C)=CCc1c(O)cc(O)c(C(=O)C(C)C)c1O => CC(C)=CCC1(CC=C(C)C)C(O)=CC(=O)C(C(=O)C(C)C)=C1O [intermediate]
  CC(C)=CCc1c(O)cc(O)c(C(=O)CC(C)C)c1O => CC(C)=CCC1(CC=C(C)C)C(O)=CC(=O)C(C(=O)CC(C)C)=C1O [intermediate]
  CC(C)=CCc1c(O)cc(O)c(C(=O)c2ccccc2)c1O => CC(C)=CCC1(CC=C(C)C)C(O)=CC(=O)C(C(=O)c2ccccc2)=C1O [intermediate]
  reaction SMARTS: [#6:1]-[#6:2](=[#8:17])-[#6:3]1:[#6:15](-[#8:16]):[#6:14]:[#6:12](-[#8:13]):[#6:6](-[#6:7]-[#6:8]=[#6:9](-[#6:11])-[#6:10]):[#6:4]:1-[#8:5]>>[#6:1]-[#6:2](=[#8:17])-[#6:3]1-[#6:15](=[#8:16])-[#6:14]=[#6:12](-[#8:13])-[#6:6](-[#6:6]-[#6:4]=[#6:3](-[#6:15])-[#6:2])(-[#6:7]-[#6:8]=[#6:9](-[#6:11])-[#6:10])-[#6:4]=1-[#8:5]
  evidence: In vitro assay; doi:10.1021/acs.orglett.6b03594
Reaction 4: prenylation. O-prenylation of prenylated acylphloroglucinol 2D1
  CC(C)=CCc1c(O)cc(O)c(C(=O)CC(C)C)c1O => CC(C)=CCCOc1cc(O)c(C(=O)CC(C)C)c(O)c1CC=C(C)C [intermediate]
  reaction SMARTS: [#6:1]-[#6:2](=[#6:4]-[#6:5]-[#6:6]1:[#6:19](-[#8:20]):[#6:12](-[#6:13](-[#6:15]-[#6:16](-[#6:18])-[#6:17])=[#8:14]):[#6:10](-[#8:11]):[#6:9]:[#6:7]:1-[#8:8])-[#6:3]>>[#6:1]-[#6:2](=[#6:4]-[#6:5]-[#6:6]1:[#6:19](-[#8:20]):[#6:12](-[#6:13](-[#6:15]-[#6:16](-[#6:17])-[#6:18])=[#8:14]):[#6:10](-[#8:11]):[#6:9]:[#6:7]:1-[#8:8]-[#6:6]-[#6:5]-[#6:4]=[#6:2](-[#6:3])-[#6:1])-[#6:3]
  evidence: In vitro assay; doi:10.1021/acs.orglett.6b03594
Reaction 5: prenylation. C-geranylation of acylphloroglucinols
  CC(C)C(=O)c1c(O)cc(O)cc1O => CC(C)=CCCC(C)=CCc1c(O)cc(O)c(C(=O)C(C)C)c1O [intermediate]
  CC(C)CC(=O)c1c(O)cc(O)cc1O => CC(C)=CCCC(C)=CCc1c(O)cc(O)c(C(=O)CC(C)C)c1O [intermediate]
  O=C(c1ccccc1)c1c(O)cc(O)cc1O => CC(C)=CCCC(C)=CCc1c(O)cc(O)c(C(=O)c2ccccc2)c1O [intermediate]
  reaction SMARTS: [#6:1]-[#6:2](-[#6:12]1:[#6:10](-[#8:11]):[#6:9]:[#6:7](-[#8:8]):[#6:6]:[#6:4]:1-[#8:5])=[#8:3]>>[#6:1]-[#6:2](-[#6:12]1:[#6:4](-[#8:5]):[#6:6](-[#6]-[#6]=[#6](-[#6])-[#6]-[#6]-[#6]=[#6](-[#6])-[#6]):[#6:7](-[#8:8]):[#6:9]:[#6:10]:1-[#8:11])=[#8:3]
  evidence: In vitro assay; doi:10.1021/acs.orglett.6b03594
Reaction 6: prenylation. O-geranylation of acylphloroglucinols
  CC(C)C(=O)c1c(O)cc(O)cc1O => CC(C)=CCCC(C)=CCOc1cc(O)c(C(=O)C(C)C)c(O)c1 [intermediate]
  CC(C)CC(=O)c1c(O)cc(O)cc1O => CC(C)=CCCC(C)=CCOc1cc(O)c(C(=O)CC(C)C)c(O)c1 [intermediate]
  O=C(c1ccccc1)c1c(O)cc(O)cc1O => CC(C)=CCCC(C)=CCOc1cc(O)c(C(=O)c2ccccc2)c(O)c1 [intermediate]
  reaction SMARTS: [#6:1]-[#6:2](-[#6:4]1:[#6:11](-[#8:12]):[#6:10]:[#6:8](-[#8:9]):[#6:7]:[#6:5]:1-[#8:6])=[#8:3]>>[#6:1]-[#6:2](-[#6:4]1:[#6:5](-[#8:6]):[#6:7]:[#6:8](-[#8:9]-[#6]-[#6]=[#6](-[#6])-[#6]-[#6]-[#6]=[#6](-[#6])-[#6]):[#6:10]:[#6:11]:1-[#8:12])=[#8:3]
  evidence: In vitro assay; doi:10.1021/acs.orglett.6b03594
Reaction 7: prenylation. C-farnesylation of acylphloroglucinols
  CC(C)C(=O)c1c(O)cc(O)cc1O => CC(C)=CCCC(C)=CCCC(C)=CCc1c(O)cc(O)c(C(=O)C(C)C)c1O [intermediate]
  CC(C)CC(=O)c1c(O)cc(O)cc1O => CC(C)=CCCC(C)=CCCC(C)=CCc1c(O)cc(O)c(C(=O)CC(C)C)c1O [intermediate]
  O=C(c1ccccc1)c1c(O)cc(O)cc1O => CC(C)=CCCC(C)=CCCC(C)=CCc1c(O)cc(O)c(C(=O)c2ccccc2)c1O [intermediate]
  reaction SMARTS: [#6:1]-[#6:2](=[#8:3])-[#6:4]1:[#6:5](-[#8:6]):[#6:7]:[#6:8](-[#8:9]):[#6:10]:[#6:11]:1-[#8:12]>>[#6:1]-[#6:2](=[#8:3])-[#6:4]1:[#6:11](-[#8:12]):[#6:10]:[#6:8](-[#8:9]):[#6:7](-[#6]-[#6]=[#6](-[#6]-[#6]-[#6]=[#6](-[#6]-[#6]-[#6]=[#6](-[#6])-[#6])-[#6])-[#6]):[#6:5]:1-[#8:6]
  evidence: In vitro assay; doi:10.1021/acs.orglett.6b03594
Reaction 8: prenylation. O-farnesylation of acylphloroglucinols
  CC(C)C(=O)c1c(O)cc(O)cc1O => CC(C)=CCCC(C)=CCCC(C)=CCOc1cc(O)c(C(=O)C(C)C)c(O)c1 [intermediate]
  CC(C)CC(=O)c1c(O)cc(O)cc1O => CC(C)=CCCC(C)=CCCC(C)=CCOc1cc(O)c(C(=O)CC(C)C)c(O)c1 [intermediate]
  O=C(c1ccccc1)c1c(O)cc(O)cc1O => CC(C)=CCCC(C)=CCCC(C)=CCOc1cc(O)c(C(=O)c2ccccc2)c(O)c1 [intermediate]
  reaction SMARTS: [#6:1]-[#6:2](-[#6:4]1:[#6:11](-[#8:12]):[#6:10]:[#6:8](-[#8:9]):[#6:7]:[#6:5]:1-[#8:6])=[#8:3]>>[#6:1]-[#6:2](-[#6:4]1:[#6:5](-[#8:6]):[#6:7]:[#6:8](-[#8:9]-[#6]-[#6]=[#6](-[#6])-[#6]-[#6]-[#6]=[#6](-[#6])-[#6]-[#6]-[#6]=[#6](-[#6])-[#6]):[#6:10]:[#6:11]:1-[#8:12])=[#8:3]
  evidence: In vitro assay; doi:10.1021/acs.orglett.6b03594

References: doi:10.1021/acs.orglett.6b03594